Curated chemical-gene interactions, Comparative Toxicogenomics Database
Organism: Rattus norvegicus

The compound results in increased expression of protein:
- Bcl2, Bcl2l1 (PMID 16407456)

The compound results in increased phosphorylation of protein:
- Src (PMID 16407456)

Interactions in context:
- Pertussis Toxin inhibits the reaction [the compound results in increased expression of BCL2 protein] (PMID 16407456)
- Pertussis Toxin inhibits the reaction [the compound results in increased expression of BCL2L1 protein] (PMID 16407456)
- Dexamethasone inhibits the reaction [the compound results in increased phosphorylation of SRC protein] (PMID 16407456)
- Pertussis Toxin inhibits the reaction [the compound results in increased phosphorylation of SRC protein] (PMID 16407456)

Compound: dehydroepiandrosterone-bovine serum albumin (MeSH C509625)
